Novel Target Opportunities in Non-Metastatic Castrate Resistant Prostate Cancer
Novel Target Opportunities in Non-Metastatic Castrate Resistant Prostate Cancer. Stephanie Gleicher, et al. Cancers (Basel). 2021 May;13(10):2426. PMC8157020, F1

Major pathways targeted in clinical trials of nmCRPC. These include panels from left to right: angiogenesis and vascular destabilization (Anti-VEGF and Endothelin inhibitor); cell matrix adhesion/EMT (Integrin inhibitor); growth hormone pathway (Somatostatin); androgen pathway (AR inhibitors); bone metastases inhibitor (anti-RANKL); immune cell therapy (rhGM-CSF); and PSA based vaccines (PSA-Pox virus). See for clinical trials information related to these targets.

Automatic matches of the figure's words to Homo sapiens gene names (unchecked): MTOR, AR, ABR
